Organism: Hahella chejuensis (strain KCTC 2396)

Member: Fructose-1,6-bisphosphatase class 1, gene fbp (HCH_06446), UniProt Q2S8D3, EC 3.1.3.11
  beta-D-fructose 1,6-bisphosphate + H2O = beta-D-fructose 6-phosphate + phosphate [RHEA:11064]
  Cofactors: Mg(2+)
  Location: Cytoplasm
  Evidence for the pathway: by sequence model
Member: Phosphoenolpyruvate carboxykinase (ATP), gene pckA (HCH_00561), UniProt Q2SPF9, EC 4.1.1.49
  oxaloacetate + ATP = phosphoenolpyruvate + ADP + CO2 [RHEA:18617]
  Cofactors: Mn(2+)
  Location: Cytoplasm
  Function: Involved in the gluconeogenesis. Catalyzes the conversion of oxaloacetate (OAA) to phosphoenolpyruvate (PEP) through direct phosphoryl transfer between the nucleoside triphosphate and OAA.
  Evidence for the pathway: by sequence model
Member: Glucose-6-phosphate isomerase, gene pgi (HCH_06266), UniProt Q2S8W1, EC 5.3.1.9
  alpha-D-glucose 6-phosphate = beta-D-fructose 6-phosphate [RHEA:11816]
  Location: Cytoplasm
  Function: Catalyzes the reversible isomerization of glucose-6-phosphate to fructose-6-phosphate.
  Evidence for the pathway: by sequence model
Member: Triosephosphate isomerase, gene tpiA (HCH_01235), UniProt Q2SML7, EC 5.3.1.1
  D-glyceraldehyde 3-phosphate = dihydroxyacetone phosphate [RHEA:18585]
  Location: Cytoplasm
  Evidence for the pathway: by sequence model

Pathway: gluconeogenesis (carbohydrate biosynthesis) in Hahella chejuensis (strain KCTC 2396).
